A metabolic pathway map showed the changed metabolites and their related pathway in model group or after XBJ treatment
UHPLC-Q-TOF MS-Based Metabolic Analysis for the Therapeutic Efficacy of “Xuebijing Injection” against Sepsis-Induced Acute Lung Injury. Xuan Shi, et al. Evid Based Complement Alternat Med. 2018;2018:8514619. PMC6174773, F6

A metabolic pathway map showed the changed metabolites and their related pathway in model group or after XBJ treatment. The metabolic pathway networks related to the different metabolites between sepsis-induced acute lung injury and XBJ treatment groups. Red biomarkers in the networks are upregulated and the green ones are downregulated.
